Curated chemical-gene interactions, Comparative Toxicogenomics Database
Organism: Homo sapiens

The compound results in increased cleavage of protein:
- CASP3, PARP1, SPTAN1 (PMID 21105742)

Compound: acetylenedicarboxylic acid dimethyl ester (MeSH C022918)
